Transcription factor: SPIC (Spi-C transcription factor)
Species: Homo sapiens
Database: OmniPath curated transcription factor targets

Targets, with the resources that list them (1):
- IL4 (interleukin 4): CollecTRI, DoRothEA, ExTRI, TRRUST; PMID 16647686
